acetylsalicylate + L-seryl-[protein] = O-acetyl-L-seryl-[protein] + salicylate
Rhea reaction RHEA:59512

Left side:
- acetylsalicylate: CHEBI:13719; formula C9H7O4, charge -1; SMILES CC(=O)Oc1ccccc1C(=O)[O-]
- L-seryl-[protein]: GENERIC:9863; reactive part L-serine residue (CHEBI:29999)
Right side:
- O-acetyl-L-seryl-[protein]: GENERIC:15352; reactive part O-acetyl-L-serine residue (CHEBI:141128)
- salicylate: CHEBI:30762; formula C7H5O3, charge -1; SMILES O=C([O-])c1ccccc1O
Reaction SMILES (left to right): CC(=O)OC1=C(C(=O)[O-])C=CC=C1.*N[C@@H](CO)C(*)=O>>*N[C@@H](COC(C)=O)C(*)=O.O=C([O-])C1=C(O)C=CC=C1
Status: approved, chemically balanced.
Comment: This reaction can occur spontaneously.

Literature: PMID:14592543, PMID:25514511, PMID:8175750, PMID:1601897, PMID:21343593, PMID:26859324
